MNXR170086: reaction in the MetaNetX namespace

Reaction: reduced [NADPH--hemoprotein reductase] (MNXM1090405) + (9R,10S)-epoxy-octadecanoate (MNXM39657) + O2 (MNXM735438) = oxidized [NADPH--hemoprotein reductase] (MNXM1090406) + 18-hydroxy-(9R,10S)-epoxy-octadecanoate (MNXM1369148) + H2O (WATER)
Not balanced or not checked.
Compounds:
- reduced [NADPH--hemoprotein reductase] (MNXM1090405; rheaG:11964)
- (9R,10S)-epoxy-octadecanoate (MNXM39657; chebi:137460), C18H33O3, charge -1, SMILES CCCCCCCC[C@@H]1O[C@@H]1CCCCCCCC(=O)[O-]
- O2 (MNXM735438; chebi:15379), O2, charge 0, SMILES O=O
- oxidized [NADPH--hemoprotein reductase] (MNXM1090406; rheaG:11965)
- 18-hydroxy-(9R,10S)-epoxy-octadecanoate (MNXM1369148; chebi:137459), C18H33O4, charge -1, SMILES O=C([O-])CCCCCCC[C@H]1O[C@H]1CCCCCCCCO
- H2O (WATER; mnx:WATER), H2O, charge 0, SMILES [H]O[H]

The same reaction in each source database:
- Rhea 53556: (9R,10S)-epoxy-octadecanoate + reduced [NADPH--hemoprotein reductase] + O2 = 18-hydroxy-(9R,10S)-epoxy-octadecanoate + oxidized [NADPH--hemoprotein reductase] + H2O + H(+)
